# The Gordonia Outer Membrane Porin (GjpA) Family (TC 1.B.89)

Transporter Classification Database family. Class 1: Channels/Pores; subclass 1.B: β-Barrel Porins. Superfamily: Actinobacterial Outer Membrane Porin (A-OMP) Superfamily.

The Gordonia Outer Membrane Porin (GjpA) Family Gordonia jacobaea, belonging to the mycolata group, includes mycolic acids in its cell wall that reduce the permeability of its envelope, requiring the presence of channel-forming proteins to allow the exchange of hydrophilic molecules with the surrounding medium. A cell-wall protein with channel-forming activity, has an average single-channel conductance of 800 pS in 1 M KCl, is moderately anion-selective, and does not show a voltage dependence for voltages between +100 and -100 mV. The channel characteristics suggest that this protein could be of relevance in the import and export of negatively charged molecules across the cell wall (Jiménez-Galisteo et al. 2017).